Simplified schematic of signaling pathways driving resistance to BRAF inhibitors
Resistance to BRAF inhibitors: Unraveling mechanisms and future treatment options. Jessie Villanueva, et al. Cancer Res. ;71(23):7137-7140. PMC3588168, F1

Simplified schematic of signaling pathways driving resistance to BRAF inhibitors. In BRAF V600E mutant melanoma cells (left), BRAF inhibition causes growth arrest and apoptosis by blocking the MAPK pathway. These BRAF-inhibitor (BRAFi-) sensitive cells are highly dependent on BRAF for MAPK activation and survival. Following chronic BRAF inhibition, resistant cells (right) evolve an array of compensatory mechanisms, including RAF isoform switching, activation of RTKs such as IGF-1R, and engagement of the PI3K pathway to promote cell survival. PTEN loss leads to activation of the PI3K pathway. Understanding the signaling networks that drive drug resistance will enable the development of rational drug combinations to target melanomas refractory to BRAF inhibitors. Also shown are inhibitors that can be used to block the compensatory pathways identified so far.

Text mining of the figure suggests these Homo sapiens genes: PDGFRB, IGF1R, BRAF, ARAF, PTEN
